Ligand: ADAM7
Organism: Homo sapiens
Protein name: Disintegrin and metalloproteinase domain-containing protein 7

Receptors in cell-cell communication lists:
ITGA4 (Integrin alpha-4): listed by ConnectomeDB2025, LIANA consensus, NicheNet v2, connectomeDB2020; plasma membrane ligand; PMID 15504110
ITGB7 (Integrin beta-7): listed by ConnectomeDB2025, LIANA consensus, NicheNet v2, connectomeDB2020; plasma membrane ligand; PMID 15504110